Caption: Synthesis of amino acids using NOx and α‐keto acids via key intermediates of (a) hydroxylamine and (b) NHx pathway. (c) The two‐pot route to improve the yield of alanine
Paper: Electrocatalytic C─N Coupling in Aqueous Solutions for High‐Value Product Synthesis. Yunpeng Zuo, et al. Angew Chem Int Ed Engl. 2026 Feb 17;65(14). PMC13023698, F6
Pathway figure: Synthesis of amino acids using NOx and A‐keto acids via key intermediates of (a) hydroxylamine and (b) NHx pathway
